Caption: Lipid synthesis in S. cerevisiae. The pathways shown in the figure include the relevant steps discussed in this work. The PAP reaction catalyzed by Pah1 is found at the branch point in lipid synthesis where PA is converted to DAG or CDP-DAG for the synthesis of TAG or membrane phospholipids, respectively. The PAP reaction is counterbalanced by the DAG kinase reaction catalyzed by Dgk1, and together, these enzyme reactions (highlighted by gray shading) play a major role in controlling the balance of PA and DAG. The dashed arrow leading from acetyl-CoA to acyl-CoA represents the many steps needed to form the fatty acyl moieties of lipids. The early steps for PE synthesis in the CDP-ethanolamine branch of the Kennedy pathway and the CL remodeling steps are not shown in the figure. A more detailed map of lipid synthesis pathways that also include the PI-derived synthesis of polyphosphoinositides and complex sphingolipids may be found elsewhere (). Gro-3-P, glycerol-3-phosphate; FA, fatty acid; Cho, choline; P-Cho, phosphocholine; Etn, ethanolamine; Ino, inositol; PGP, phosphatidylglycerophosphate.
Paper: Altered Lipid Synthesis by Lack of Yeast Pah1 Phosphatidate Phosphatase Reduces Chronological Life Span. Yeonhee Park, et al. J Biol Chem. 2015 Oct 16;290(42):25382-25394. PMC4646187, F1
Pathway figure: Lipid synthesis in S
